Target: OFCC1
Organism: Homo sapiens
Identifier: Q8IZS5
Protein name: Orofacial cleft 1 candidate gene 1 protein

Regulation collected from pathway and interaction resources:
- E2F4 (Transcription factor E2F4) regulates transcription of OFCC1 [HTRIdb; PMID 17531812]

Intercellular roles and location: intracellular